Diagram summarizing the effect of peptidoglycan sensing by pLB1+/Tdc2+ brain neurons on female oviposition
Peptidoglycan-dependent NF-κB activation in a small subset of brain octopaminergic neurons controls female oviposition. Ambra Masuzzo, et al. eLife. 2019;8:e50559. PMC6819134, F11

(Left) Around 20 neurons distributed in the brain and the ventral nerve cord (VNC) express immune genes such as PGRP-LB (called pLB1+ neurons, labeled in green and red). Among them, very few are also expressing the enzyme Tdc2 indicating that they are octopaminergic neurons (labeled in red), with the most robust pLB1 expression for those localized in the brain ventral midline, the VM cluster (delineated by the box with dashed line and schematically magnified in the top box). In homeostasic conditions, mated females produce mature oocytes surrounded by follicular cells. Rupture of these follicular cells (trimming) leads to egg ovulation. (Right) Upon bacterial infection either systemic or enteric, cell wall peptidoglycan (PGN) is released by proliferating bacteria and transported into the hemolymph. Intracytosolic peptidoglycan sensing via the PGRP-LE Rc, in the very few brain pLB1+/Tdc2+ neurons (but not in the VNC pLB1+/Tdc2+ neurons), leads to cell-autonomous NF-κB pathway activation. This causes a reduction of follicular cells trimming in mature (stage 14) oocytes, hence a reduction of egg-laying in infected females. Since some pLB1+/Tdc2+ neurons of the VM cluster (VM III sub-cluster specifically) are sending descending projections toward the VNC and that the direct addition of peptidoglycan reduces their intracytosolic calcium level, we believe that peptidoglycan directly reduces the activity of these cells. Then, these brain pLB1+/Tdc2+ cells could mediate their effect via secondary neurons present in the VNC. It remains to be understood how PGN from the hemolymph is reaching brain neurons, how PGN stimulation reduces calcium levels, how this is linked to NF-κB pathway signaling and whether secondary neurons modulate ovulation. Moreover, we believe that pLB1+/Tdc2- neurons control other behaviors that are probably modulated by infection.
